Pathway figure: Activation of the UPR in the absence of H6PD
Paper: Deletion of Hexose-6-phosphate Dehydrogenase Activates the Unfolded  Protein Response Pathway and Induces Skeletal  Myopathy. Gareth G. Lavery, et al. J Biol Chem. 2008 Mar 28;283(13):8453-8461. PMC2417187, F7
Candidate Homo sapiens genes, from OCR of the figure and alias matching: CALR, XBP1, ATF6, ATF4

Caption: A model for the activation of the UPR in the absence of H6PD. 1, H6PD deletion disrupts the redox balance of the ER, resulting in unfolded protein accumulation and activation of the PERK, ATF6, and IRE1 pathways. 2, a PERK-induced translational block of transcripts without an internal ribosome entry site decreases secretory protein flow through the ER, and if rescue mechanisms are unsuccessful, induces the expression of pro-apoptotic genes. 3, ATF6 induced expression of ER resident chaperones speeds up protein folding. 4, IRE1 induced splicing and activation of XBP1 up-regulates both ER-associated protein degradation (ERAD) and phospholipid metabolism involved in ER membrane biogenesis. 5, the dysregulation of proteins involved in calcium metabolism increases intracellular calcium which activates the calcineurin pathway. Dashed lines indicate presumed interactions. Small arrows denote up- or down-regulation of gene expression. GRP94, glucose-regulated protein 94 (HSP90B1); BiP, immunoglobulin heavy chain-binding protein (GRP78, HSPA5) CHOP10-C/EBP-homologous protein (DDIT3); CALR, calreticulin; Derlin, Der1p-like protein; Hsp40, heat shock protein 40; IRE1, inositol-requiring enzyme 1; IRES, internal ribosome entry site; PERK, PKR-like ER kinase; PGC-1α, peroxisome proliferator-activated receptor γ coactivator-1 α; XBP1, X-box-binding protein 1; sXBP1, spliced XBP1.
